Glycolysis in Cochliobolus heterostrophus (Southern corn leaf blight fungus) (Bipolaris maydis)

Class: Carbohydrate degradation

Sub-pathway: pyruvate from D-glyceraldehyde 3-phosphate
Step 1 of 5: Glyceraldehyde-3-phosphate dehydrogenase, gene GPD1, UniProt P29497, EC 1.2.1.12
  D-glyceraldehyde 3-phosphate + phosphate + NAD(+) = (2R)-3-phospho-glyceroyl phosphate + NADH + H(+) [RHEA:10300]
  Location: Cytoplasm
